bombykol biosynthesis (MetaCyc pathway; reactions matched in BKMS-react)

1. (11Z)-hexadec-11-enoyl-CoA + reduced acceptor + O2 = (10E,12Z)-hexadeca-10,12-dienoyl-CoA + acceptor + 2 H2O
   enzyme: (11Z)-hexadec-11-enoyl-CoA conjugase (EC 1.14.19.15)
   note: natural substrates, generic
   ids: MetaCyc RXN-15113; BRENDA BR51366
2. palmitoyl-CoA + ferrocytochrome b5 + dioxygen + H+ = (11Z)-hexadecenoyl-CoA + ferricytochrome b5 + H2O
   enzyme: acyl-CoA 11-(Z)-desaturase (EC 1.14.19.5)
   note: natural substrates, protein
   ids: MetaCyc RXN-15112
3. (10E,12Z)-hexadeca-10,12-dienoate + NADPH + H+ = bombykol + NADP+ + H2O
   enzyme:  (EC 1.2.1)
   note: natural substrates
   ids: MetaCyc RXN-15114
Gene names in square brackets are Swiss-Prot proteins with that EC number.